UDP-N-acetylglucosamine transferase complex
Organism: Saccharomyces cerevisiae S288C
Source: CYC2008 curated catalogue

Subunits:
ALG13
ALG14

Method: Co-purification
References: PMID 16100113